A KEGG ortholog group

Pathways
- ABC transporters (map02010)

Functional classification
- KEGG Orthology (KO) > Brite Hierarchies > Protein families: signaling and cellular processes > Transporters
- Transporters > ABC transporters, prokaryotic type > Saccharide, polyol, and lipid transporters > Lactose/L-arabinose transporter

Name of this ortholog: lactose/L-arabinose transport system substrate-binding protein
KEGG ortholog K10188
Symbol: lacE, araN

Cross-references
- COG: COG1653
- TC: 3.A.1.1.4

References
- Schneider E. ABC transporters catalyzing carbohydrate uptake. Res Microbiol 152:303-10 (2001) doi:10.1016/S0923-2508(01)01201-3
- Greenwood JA et al. Binding-protein-dependent lactose transport in Agrobacterium radiobacter. J Bacteriol 172:1703-10 (1990) PMID:2318800
